Organism: Homo sapiens
Source: CORUM
Cell line: HEK293 cells
Purification: two hybrid; coimmunoprecipitation; fluorescent resonance energy transfer; gst pull down
Reference: PMID 17101779

Subunits (2):
- MAP2K1 (mitogen-activated protein kinase kinase 1): Dual specificity mitogen-activated protein kinase kinase 1
- PPARG (peroxisome proliferator activated receptor gamma): Peroxisome proliferator-activated receptor gamma

Complex: MAP2K1-PPARG complex
Interaction with MAP2K1 (MEK) causes nuclear export and downregulation of PPARG. Formation of the MAP2K1-PPARG complex is enhanced by the PPARG agonist rosiglitazone.
Synonyms: MEK1-PPARG complex
Functions: cytoplasm
Drugs: Using mammalian two-hybrid experiments in HEK293 cells, it was shown that rosiglitazone increases the formation of the MAP2K1-PPARG complex (PMID: 17101779).
